Caption: Biosynthetic pathway from phenylalanine to different classes of phenolics found in grapevine and wine
Paper: Metabolic constituents of grapevine and grape-derived products. Kashif Ali, et al. Phytochem Rev. 2010 Sep;9(3):357-378. PMC2928446, F3
Pathway figure: Biosynthetic pathway from phenylalanine to different classes of phenolics found in grapevine and wine
